Pathway figure: Metabolic pathways of acetyl-CoA reduction
Paper: Overcoming Energetic Barriers in Acetogenic C1 Conversion. Alexander Katsyv, et al. Front Bioeng Biotechnol. 2020;8:621166. PMC7793690, F6

Caption: Metabolic pathways of acetyl-CoA reduction. Acetyl-CoA is synthesized via the Wood–Ljungdahl pathway and can be converted to lactate, 2,3 butanediol, ethanol, acetate, butanol, isoprene, acetone or isobutene. Cofactors involved in different metabolic pathways are indicated.
